Complex: DDX3X-IKBKE-MAVS-TRAF3 complex
Species: Homo sapiens
Database: CORUM
Description: This complex is formed at 1 and 2h following SeV infection. DDX3 is required to facilitate TRAF3 recruitment to MAVS, where it might subsequently interact with IKKepsilon.
Synonyms: MAVS-TRAF3-DDX3-IKKepsilon complex
Functions: pattern recognition receptor signaling pathway; positive regulation of type I interferon production; RIG-I signaling pathway; innate immune response; defense response to virus
Cell line: A549 cells, infected with Sendai virus
Purification: anti tag coimmunoprecipitation
Reference: PMID 27980081

Subunits (4):
- TRAF3 (TNF receptor associated factor 3): TNF receptor-associated factor 3
- IKBKE (inhibitor of nuclear factor kappa B kinase subunit epsilon): Inhibitor of nuclear factor kappa-B kinase subunit epsilon
- MAVS (mitochondrial antiviral signaling protein): Mitochondrial antiviral-signaling protein
- DDX3X (DEAD-box helicase 3 X-linked): ATP-dependent RNA helicase DDX3X
